Category: Neuropsychiatric Systemic Lupus Erythematosus
Organism: Homo sapiens
Source: DisGeNet, disease

Members (3):
1. FCGR3A, FCGR3B, ITGAM